Curated chemical-gene interactions, Comparative Toxicogenomics Database
Organism: Homo sapiens

The compound analog results in decreased expression of mRNA:
- FASN (PMID 27507602)

The compound results in decreased expression of mRNA:
- FASN (PMID 27507602)

The compound analog results in decreased activity of protein:
- P4HB (PMID 23384038)

Interactions in context:
- the compound analog inhibits the reaction [P4HB protein results in increased reduction of INS protein] (PMID 23384038)

Effects on cell and tissue processes:
- the compound analog results in increased apoptotic process, in Skin, Cell Line, Tumor (PMID 27507602)
- the compound results in increased apoptotic process, in Skin, Cell Line, Tumor (PMID 27507602)
- the compound analog results in increased cell death, in Melanocytes (PMID 27507602)
- the compound analog results in increased cell death, in Skin, Cell Line, Tumor (PMID 27507602)
- the compound results in increased cell death, in Skin, Cell Line, Tumor (PMID 27507602)
- the compound results in increased cell death, in Melanocytes (PMID 27507602)
- the compound inhibits the reaction [lupiwighteone results in decreased cellular metabolic process], in MCF-7 Cells (PMID 31604113)
- the compound inhibits the reaction [lupiwighteone results in decreased cellular metabolic process], in Breast, Cell Line, Tumor (PMID 31604113)

Compound: N-phenylmaleimide (MeSH C028525)
